# TRAF1
Organism: Homo sapiens
Protein name: TNF receptor-associated factor 1

Ligands in cell-cell communication lists:
TNFSF9 (Tumor necrosis factor ligand superfamily member 9): listed by Qiao 2014